# Ferric enterobactin transport protein FepE (fepE, b0587, UniProt P26266)

Organism: Escherichia coli K-12 MG1655
General function: lipopolysaccharide biosynthetic process
Specific function: Part of the ferric enterobactin transport system.

## Gene Ontology
Function: ferric-enterobactin transmembrane transporter activity; ferric-enterobactin transport; integral component of membrane; iron ion homeostasis; lipopolysaccharide biosynthetic process; plasma membrane